tea aroma glycosidic precursor bioactivation

7 reactions in ModelSEED biochemistry, ordered through shared intermediates.

1. linalyl beta-primeverosidase (rxn41900): H2O + linaloyl beta-primerveroside => beta-Primeverose + Linalools. EC 3.2.1.149
2. eugenyl beta-primeverosidase (rxn48341): Eugenol + beta-Primeverose => H2O + eugenol O-beta-D-xylopyranosyl-(1->6)-O-beta-D-glucopyranoside. dG'0 -13.9 +/- 0.4 kcal/mol (eQuilibrator)
3. benzyl alcohol beta-primeverosidase (rxn43897): H2O + benzyl alcohol 6-O-beta-D-xylopyranosyl-beta-D-glucopyranoside <=> Phenylcarbinol + beta-Primeverose. dG'0 -1.2 +/- 0.4 kcal/mol (eQuilibrator)
4. benzyl acuminosidase (rxn45181): H2O + benzyl 6-O-beta-D-apiofuranosyl-beta-D-glucopyranoside <=> Phenylcarbinol + beta-D-apiofuranosyl-(1->6)-D-glucose. dG'0 -1.2 +/- 0.4 kcal/mol (eQuilibrator)
5. 2-phenylethyl beta-primeverosidase (rxn46204): H2O + 2-phenylethyl 6-O-beta-D-xylopyranosyl-beta-D-glucopyranoside <=> 2-phenylethanol + beta-Primeverose. dG'0 -1.6 +/- 0.4 kcal/mol (eQuilibrator)
6. geranyl beta-primeverosidase (rxn47740): H2O + geranyl 6-O-beta-D-xylopyranosyl-beta-D-glucopyranoside <=> Geraniol + beta-Primeverose. dG'0 -1.6 +/- 0.4 kcal/mol (eQuilibrator)
7. linalyl vicianosidase (rxn46870): H2O + linalyl 6-O-alpha-L-arabinopyranosyl- beta-D-glucopyranoside => Vicianose + Linalools

Classes: Secondary Metabolite Degradation; Degradation/Utilization/Assimilation